Sirolimus (part 3 of 3)
Mus musculus, Comparative Toxicogenomics Database, MeSH D020123

- Sirolimus results in increased autophagy, in Antigen-Presenting Cells (PMID 19252503)
- Sirolimus results in increased autophagy, in Aorta, Endothelial Cells, Cells, Cultured (PMID 19815708)
- Sirolimus results in increased autophagy, in Pancreas (PMID 20358864)
- Sirolimus results in increased autophagy, in Kidney (PMID 20358864)
- Sirolimus results in increased autophagy, in Spleen (PMID 20358864)
- Sirolimus results in increased autophagy, in Thymus Gland (PMID 20358864)
- Sirolimus results in increased autophagy, in Liver (PMID 20511674)
- Sirolimus results in increased autophagy, in Schwann Cells, Cells, Cultured (PMID 20739560)
- Sirolimus results in increased autophagy, in Monocyte-Macrophage Precursor Cells, Cell Line, Tumor (PMID 18608530)
- Sirolimus results in increased autophagy, in Fibroblasts, Cell Line, Tumor (PMID 18253089)
- Sirolimus results in increased autophagy, in Embryo, Mammalian, Fibroblasts (PMID 33124469)
- Sirolimus results in increased autophagy, in Lung, Epithelial Cells, Cell Line (PMID 27208422)
- [Sirolimus results in increased autophagy] which results in increased protein lipidation, in Lung, Epithelial Cells, Cell Line (PMID 27208422)
- Sirolimus inhibits the reaction [[Rotenone co-treated with Particulate Matter] affects behavior] (PMID 33823232)
- Sirolimus promotes the reaction [Paraquat results in decreased cardiac muscle cell contraction], in Myocytes, Cardiac (PMID 25092649)
- [Sirolimus binds to FKBP1A protein] which results in decreased cell cycle, in Muscle Cells, Cell Line (PMID 7503980)
- Sirolimus results in decreased cell cycle, in Cell Line (PMID 1377606)
- Sirolimus results in decreased cell cycle, in T-Lymphocytes, Cell Line (PMID 1614535)
- Sirolimus results in decreased cell cycle, in Muscle Cells, Cell Line (PMID 7503980)
- Sirolimus results in decreased cell cycle, in Spleen, Lymphocytes (PMID 11355896)
- Oligomycins inhibits the reaction [Sirolimus results in decreased cell death], in T-Lymphocytes (PMID 21611151)
- Sirolimus inhibits the reaction [benzyloxycarbonyl-valyl-alanyl-aspartic acid results in increased cell death], in Fibroblasts, Cell Line, Tumor (PMID 18253089)
- Sirolimus inhibits the reaction [lactacystin results in increased cell death], in Substantia Nigra, Neurons (PMID 18640276)
- Sirolimus inhibits the reaction [TNF protein results in increased cell death], in Lung, Fibroblasts, Cells, Cultured (PMID 19151764)
- Sirolimus results in decreased cell death, in Hybridomas (PMID 11400101)
- Sirolimus results in decreased cell death, in T-Lymphocytes (PMID 21611151)
- [Sirolimus binds to FKBP1A protein] which results in increased cell differentiation, in Muscle Cells, Cell Line (PMID 7503980)
- Sirolimus inhibits the reaction [MTOR protein results in increased cell differentiation], in Fibroblasts (PMID 20038814)
- Sirolimus results in increased cell differentiation, in Muscle Cells, Cell Line (PMID 7503980)
- Sirolimus results in increased cell differentiation, in T-Lymphocytes (PMID 21611151)
- immunomycin inhibits the reaction [Sirolimus results in decreased cell population proliferation], in Muscle Cells, Cell Line, Tumor (PMID 7503980)
- [Sirolimus binds to FKBP1A protein] which results in decreased cell population proliferation, in Muscle Cells, Cell Line (PMID 7503980)
- Sirolimus inhibits the reaction [IL2 protein results in increased cell population proliferation], in T-Lymphocytes, Cell Line (PMID 7728769)
- Sirolimus inhibits the reaction [[IL4 protein co-treated with IL3 protein] results in increased cell population proliferation], in Mast Cells, Cell Line (PMID 1376361)
- Sirolimus inhibits the reaction [IL6 protein results in increased cell population proliferation], in B-Lymphocytes, Cell Line (PMID 10528133)
- Sirolimus inhibits the reaction [KITL protein results in increased cell population proliferation], in Spermatogonia, Cells, Cultured (PMID 10849422)
- Sirolimus inhibits the reaction [TGFB1 protein results in increased cell population proliferation], in Telocytes, Cell Line, Transformed (PMID 31522336)
- Sirolimus promotes the reaction [cypermethrin results in decreased cell population proliferation], in Endometrium (PMID 37011868)
- Sirolimus results in decreased cell population proliferation, in Fibroblasts, Cells, Cultured (PMID 15753396)
- Sirolimus results in decreased cell population proliferation, in Muscle Cells, Cell Line (PMID 7503980)
- Sirolimus results in decreased cell population proliferation, in T-Lymphocytes (PMID 21594554)
- Sirolimus results in decreased cell population proliferation, in T-Lymphocytes, Cells, Cultured (PMID 20844194)
- Sirolimus results in decreased cell population proliferation, in Insulin-Secreting Cells (PMID 18374093)
- Sirolimus results in decreased cell population proliferation, in Osteoblasts, Cell Line (PMID 18957057)
- Sirolimus results in decreased cell population proliferation, in Immune System (PMID 12045568)
- Sirolimus results in decreased cell population proliferation, in Telocytes, Cell Line, Transformed (PMID 31522336)
- Sirolimus results in increased cell population proliferation, in T-Lymphocytes, Regulatory (PMID 15746082)
- Sirolimus results in increased cell population proliferation, in T-Lymphocytes (PMID 17511677)
- Tacrolimus inhibits the reaction [Sirolimus inhibits the reaction [[IL4 protein co-treated with IL3 protein] results in increased cell population proliferation]], in Mast Cells, Cell Line (PMID 1376361)
- Leucine inhibits the reaction [Sirolimus results in decreased cellular metabolic process], in Skin, Cell Line, Tumor (PMID 31310755)
- Sirolimus inhibits the reaction [Calcitriol inhibits the reaction [Glucose results in decreased cellular metabolic process]], in Skull, Osteoblasts, Cells, Cultured (PMID 33450223)
- Sirolimus inhibits the reaction [gelsenicine results in decreased cellular metabolic process], in Neurons, Cell Line, Tumor (PMID 35588915)
- Sirolimus inhibits the reaction [triethylene glycol dimethacrylate results in decreased cellular metabolic process], in Odontoblasts, Cell Line (PMID 33684387)
- Sirolimus results in decreased cellular metabolic process, in Skin, Cell Line, Tumor (PMID 31310755)
- ATG7 protein affects the reaction [Sirolimus inhibits the reaction [[manganese chloride results in increased abundance of Manganese] which results in decreased cellular respiration]], in Astrocytes, Cells, Cultured (PMID 31690173)
- Sirolimus inhibits the reaction [[manganese chloride results in increased abundance of Manganese] which results in decreased cellular respiration], in Astrocytes, Cells, Cultured (PMID 31690173)
- Sirolimus results in increased cellular response to amyloid-beta, in Microglia, Cell Line (PMID 32430275)
- [Sirolimus results in increased cellular response to amyloid-beta] which results in increased phagocytosis, engulfment, in Microglia, Cell Line (PMID 32430275)
- [[Sirolimus results in increased cellular response to amyloid-beta] which results in increased phagocytosis, engulfment] which results in increased import of APP protein, in Microglia, Cell Line (PMID 32430275)
- Sirolimus inhibits the reaction [Dronabinol affects cognition] (PMID 32329240)
- Sirolimus inhibits the reaction [Carbon Tetrachloride results in increased collagen fibril organization], in Liver (PMID 35405287)
- Sirolimus inhibits the reaction [Poloxalene results in increased collagen fibril organization], in Aorta, Thoracic (PMID 36799065)
- Sirolimus inhibits the reaction [[Alpha-Amanitin results in increased detection of oxidative stress] which results in increased abundance of Reactive Oxygen Species], in Liver, Cell Line, Tumor, Intracellular Space (PMID 35175747)
- Sirolimus inhibits the reaction [OTUD7B protein inhibits the reaction [[Doxorubicin results in increased detection of oxidative stress] which results in decreased abundance of Glutathione]], in Serum (PMID 36639017)
- Sirolimus inhibits the reaction [OTUD7B protein inhibits the reaction [[Doxorubicin results in increased detection of oxidative stress] which results in decreased abundance of Glutathione]], in Heart (PMID 36639017)
- Sirolimus inhibits the reaction [OTUD7B protein inhibits the reaction [[Doxorubicin results in increased detection of oxidative stress] which results in increased abundance of Malondialdehyde]], in Serum (PMID 36639017)
- Sirolimus inhibits the reaction [OTUD7B protein inhibits the reaction [[Doxorubicin results in increased detection of oxidative stress] which results in increased abundance of Malondialdehyde]], in Heart (PMID 36639017)
- Sirolimus promotes the reaction [cypermethrin results in decreased embryo implantation], in Embryo, Mammalian (PMID 37011868)
- Sirolimus promotes the reaction [INS protein results in increased establishment of protein localization to plasma membrane], in 3T3-L1 Cells (PMID 30591588)
- Sirolimus promotes the reaction [[INS protein results in increased establishment of protein localization to plasma membrane] which affects the localization of SLC2A4 protein], in 3T3-L1 Cells (PMID 30591588)
- Sirolimus inhibits the reaction [Dronabinol promotes the reaction [4-iodo-2,5-dimethoxyphenylisopropylamine results in increased Gi/o-coupled serotonin receptor activity]], in Cerebral Cortex (PMID 29748632)
- Sirolimus inhibits the reaction [[Ethylene Chlorohydrin co-treated with Lipopolysaccharides] results in decreased glycogen biosynthetic process], in Liver (PMID 31499194)
- Sirolimus results in increased glycolytic process, in T-Lymphocytes (PMID 21611151)
- Sirolimus inhibits the reaction [Carbon Tetrachloride results in increased inflammatory response], in Liver (PMID 35405287)
- Sirolimus inhibits the reaction [Dronabinol affects intracellular cAMP-activated cation channel activity], in Prefrontal Cortex, Pyramidal Cells, Neurons (PMID 32329240)
- Sirolimus inhibits the reaction [Ethylene Chlorohydrin promotes the reaction [Lipopolysaccharides results in increased L-aspartate:2-oxoglutarate aminotransferase activity]], in Plasma (PMID 31499194)
- Sirolimus results in decreased lipid biosynthetic process, in 3T3-L1 Cells (PMID 15358118)
- Sirolimus inhibits the reaction [[Ethylene Chlorohydrin co-treated with Lipopolysaccharides] results in increased lipid catabolic process], in Liver (PMID 31499194)
- Sirolimus inhibits the reaction [[[Rotenone co-treated with Particulate Matter] affects lipid catabolic process] which results in increased abundance of Malondialdehyde], in Substantia Nigra (PMID 33823232)
- Sirolimus promotes the reaction [Isoproterenol results in increased lipid catabolic process], in 3T3-L1 Cells (PMID 20068142, 21042876)
- Sirolimus promotes the reaction [Isoproterenol results in increased lipid catabolic process], in Adipose Tissue, White (PMID 20068142)
- Sirolimus results in increased lipid catabolic process, in 3T3-L1 Cells (PMID 20068142)
- Sirolimus results in increased lipid catabolic process, in Adipose Tissue, White (PMID 20068142)
- Sirolimus inhibits the reaction [[Ethylene Chlorohydrin co-treated with Lipopolysaccharides] results in increased lipid droplet formation], in Liver (PMID 31499194)
- Sirolimus inhibits the reaction [VCP protein mutant form results in increased lipid droplet formation], in Quadriceps Muscle (PMID 25884947)
- Sirolimus results in increased lymphocyte activation, in Antigen-Presenting Cells (PMID 19252503)
- Sirolimus results in decreased MAPK cascade, in T-Lymphocytes, Cell Line, Tumor (PMID 9016789)
- Tacrolimus inhibits the reaction [Sirolimus results in decreased MAPK cascade], in T-Lymphocytes, Cell Line, Tumor (PMID 9016789)
- Sirolimus inhibits the reaction [Carbon Tetrachloride results in increased mitochondrial DNA replication], in Liver, Mitochondria (PMID 35405287)
- Sirolimus inhibits the reaction [[Ethylene Chlorohydrin co-treated with Lipopolysaccharides] results in decreased mitochondrial proton-transporting ATP synthase complex], in Liver, Mitochondria (PMID 31499194)
- Sirolimus inhibits the reaction [[Ethylene Chlorohydrin co-treated with Lipopolysaccharides] results in decreased mitochondrial respiratory chain complex I], in Liver, Mitochondria (PMID 31499194)
- Sirolimus inhibits the reaction [[Ethylene Chlorohydrin co-treated with Lipopolysaccharides] results in decreased mitochondrial respiratory chain complex III], in Liver, Mitochondria (PMID 31499194)
- Sirolimus results in increased negative regulation of cholesterol storage, in Liver, Hepatocytes (PMID 29486218)
- Sirolimus affects negative regulation of glucose import, in Lung, Cell Line, Tumor (PMID 24221993)
- Sirolimus promotes the reaction [Ethanol results in increased negative regulation of ribosome biogenesis], in Embryo, Mammalian, Neural Crest, Cell Line (PMID 39521100)
- Sirolimus inhibits the reaction [Pasteurella multocida toxin results in increased osteoclast differentiation], in Macrophages, Cell Line (PMID 26369790)
- Sirolimus results in increased oxidative phosphorylation, in T-Lymphocytes (PMID 21611151)
- Sirolimus inhibits the reaction [Ketoglutaric Acids results in increased positive regulation of alkaline phosphatase activity], in Osteoblasts, Cell Line (PMID 31051157)
- Sirolimus inhibits the reaction [[PNPLA2 gene mutant form results in increased response to hydrostatic pressure] which results in increased positive regulation of apoptotic process], in Myocytes, Cardiac (PMID 35218467)
- Sirolimus inhibits the reaction [VCP protein mutant form results in increased positive regulation of apoptotic process], in Quadriceps Muscle (PMID 25884947)
- Sirolimus promotes the reaction [Ethanol results in increased positive regulation of apoptotic process], in Embryo, Mammalian, Neural Crest, Cell Line (PMID 39521100)
- [Sirolimus results in increased activity of PPP2CA protein] inhibits the reaction [Cadmium Chloride results in increased positive regulation of apoptotic process], in Embryo, Mammalian, Brain, Cerebral Cortex, Neurons (PMID 26046303)
- Sirolimus promotes the reaction [Particulate Matter results in increased positive regulation of autophagosome assembly], in Hippocampus, Neurons, Cell Line (PMID 38237716)
- CD38 mutant form inhibits the reaction [Sirolimus results in increased positive regulation of autophagy], in Kidney, Podocytes, Cells, Cultured (PMID 24238063)
- Niacinamide inhibits the reaction [Sirolimus results in increased positive regulation of autophagy], in Kidney, Podocytes, Cells, Cultured (PMID 24238063)
- Sirolimus results in increased positive regulation of autophagy, in Kidney, Podocytes, Cells, Cultured (PMID 24238063)
- Sirolimus results in increased positive regulation of cell death, in Mammary Glands, Animal, Cell Line, Tumor (PMID 25044443)
- Sirolimus results in increased positive regulation of cell death, in Colon, Cell Line, Tumor (PMID 25044443)
- Sirolimus results in increased positive regulation of cell death, in Oligodendrocyte Precursor Cells (PMID 29793971)
- Sirolimus inhibits the reaction [Cadmium Chloride promotes the reaction [Cholesterol results in increased positive regulation of cholesterol storage]], in Liver, Hepatocytes (PMID 29486218)
- Sirolimus inhibits the reaction [Cadmium Chloride results in increased positive regulation of cholesterol storage], in Liver, Hepatocytes (PMID 29486218)
- Sirolimus inhibits the reaction [Cholesterol results in increased positive regulation of cholesterol storage], in Liver, Hepatocytes (PMID 29486218)
- Sirolimus inhibits the reaction [cyanoginosin LR results in increased positive regulation of epithelial tube formation], in Ureter, Urothelium, Cell Line (PMID 36115647)
- Sirolimus inhibits the reaction [VCP protein mutant form results in increased positive regulation of inclusion body assembly], in Quadriceps Muscle (PMID 25884947)
- Sirolimus inhibits the reaction [Particulate Matter results in increased positive regulation of lipid catabolic process], in Hippocampus, Neurons, Cell Line (PMID 38237716)
- Sirolimus inhibits the reaction [Cadmium Chloride results in increased positive regulation of neuron apoptotic process], in Embryo, Mammalian, Brain, Cerebral Cortex, Neurons (PMID 26046303)
- Sirolimus inhibits the reaction [Particulate Matter results in increased positive regulation of NLRP3 inflammasome complex assembly], in Hippocampus, Neurons, Cell Line, Microglia, Cell Line, Transformed (PMID 38237716)
- Sirolimus inhibits the reaction [Ketoglutaric Acids results in increased positive regulation of osteoblast differentiation], in Osteoblasts, Cell Line (PMID 31051157)
- Sirolimus inhibits the reaction [VCP protein mutant form results in increased positive regulation of protein ubiquitination], in Quadriceps Muscle (PMID 25884947)
- Sirolimus inhibits the reaction [Particulate Matter results in increased positive regulation of reactive oxygen species biosynthetic process], in Hippocampus, Neurons, Cell Line (PMID 38237716)
- Sirolimus inhibits the reaction [Cadmium Chloride promotes the reaction [Cholesterol results in increased positive regulation of sequestering of triglyceride]], in Liver, Hepatocytes (PMID 29486218)
- Sirolimus inhibits the reaction [Cadmium Chloride results in increased positive regulation of sequestering of triglyceride], in Liver, Hepatocytes (PMID 29486218)
- Sirolimus inhibits the reaction [Cholesterol results in increased positive regulation of sequestering of triglyceride], in Liver, Hepatocytes (PMID 29486218)
- Sirolimus inhibits the reaction [Dronabinol promotes the reaction [4-iodo-2,5-dimethoxyphenylisopropylamine results in decreased prepulse inhibition]] (PMID 29748632)
- ATG7 protein affects the reaction [Sirolimus inhibits the reaction [[manganese chloride results in increased abundance of Manganese] which results in decreased protein lipidation]], in Astrocytes, Cells, Cultured (PMID 31690173)
- EIF2AK3 protein affects the reaction [Sirolimus results in increased protein lipidation], in Neurons, Cell Line, Tumor (PMID 35588915)
- [Sirolimus co-treated with Cadmium] results in increased protein lipidation, in Osteocytes, Cell Line, Transformed (PMID 37148155)
- Sirolimus inhibits the reaction [[manganese chloride results in increased abundance of Manganese] which results in decreased protein lipidation], in Corpus Striatum (PMID 31690173)
- Sirolimus inhibits the reaction [[manganese chloride results in increased abundance of Manganese] which results in decreased protein lipidation], in Astrocytes, Cells, Cultured (PMID 31690173)
- Sirolimus inhibits the reaction [OTUD7B protein inhibits the reaction [Doxorubicin results in increased protein lipidation]], in Myocytes, Cardiac (PMID 36639017)
- Sirolimus promotes the reaction [Alpha-Amanitin results in increased protein lipidation], in Liver, Cell Line, Tumor (PMID 35175747)
- Sirolimus promotes the reaction [Arsenic Trioxide results in increased protein lipidation], in RAW 264.7 Cells (PMID 33462182)
- Sirolimus promotes the reaction [gelsenicine results in increased protein lipidation], in Neurons, Cell Line, Tumor (PMID 35588915)
- Sirolimus promotes the reaction [Trichloroethylene results in increased protein lipidation], in Liver (PMID 36849104)
- Sirolimus promotes the reaction [triethylene glycol dimethacrylate results in increased protein lipidation], in Odontoblasts, Cell Line (PMID 33684387)
- Sirolimus results in increased protein lipidation, in Microglia, Cell Line (PMID 32430275)
- Sirolimus results in increased protein lipidation, in Neurons, Cell Line, Tumor (PMID 35588915)
- Sirolimus results in increased protein lipidation, in Odontoblasts, Cell Line (PMID 33684387)
- Sirolimus results in increased protein lipidation, in Chondrocytes, Cell Line, Tumor (PMID 34536393)
- Sirolimus inhibits the reaction [[Rotenone co-treated with Particulate Matter] results in increased protein oxidation], in Substantia Nigra (PMID 33823232)
- Sirolimus inhibits the reaction [lactacystin results in increased protein ubiquitination], in Substantia Nigra, Neurons (PMID 18640276)
- Sirolimus affects the reaction [[triethylene glycol dimethacrylate affects reactive oxygen species metabolic process] which affects the abundance of Reactive Oxygen Species], in Odontoblasts, Cell Line, Mitochondria (PMID 33684387)
- Sirolimus inhibits the reaction [[Alpha-Amanitin affects reactive oxygen species metabolic process] which results in increased abundance of Reactive Oxygen Species], in Liver, Cell Line, Tumor, Intracellular Space (PMID 35175747)
- Sirolimus inhibits the reaction [Cadmium Chloride results in increased reactive oxygen species metabolic process], in Brain (PMID 24299490)
- Sirolimus inhibits the reaction [OTUD7B protein inhibits the reaction [[Doxorubicin affects reactive oxygen species metabolic process] which results in increased abundance of Reactive Oxygen Species]], in Myocytes, Cardiac (PMID 36639017)
- Sirolimus affects regulation of cell cycle, in Embryonic Stem Cells, Cell Line (PMID 23143138)
- ATG7 protein affects the reaction [Sirolimus inhibits the reaction [[manganese chloride results in increased abundance of Manganese] which affects regulation of mitochondrial membrane potential]], in Astrocytes, Cells, Cultured, Mitochondria (PMID 31690173)
- Sirolimus affects the reaction [triethylene glycol dimethacrylate affects regulation of mitochondrial membrane potential], in Odontoblasts, Cell Line, Mitochondria (PMID 33684387)
- Sirolimus inhibits the reaction [[manganese chloride results in increased abundance of Manganese] which affects regulation of mitochondrial membrane potential], in Astrocytes, Cells, Cultured, Mitochondria (PMID 31690173)
- Sirolimus inhibits the reaction [VCP protein mutant form results in increased regulation of skeletal muscle fiber development], in Quadriceps Muscle (PMID 25884947)
- Sirolimus inhibits the reaction [[PNPLA2 gene mutant form results in increased response to hydrostatic pressure] which results in decreased lipidation of MAP1LC3B protein], in Myocytes, Cardiac (PMID 35218467)
- Sirolimus inhibits the reaction [[PNPLA2 gene mutant form results in increased response to hydrostatic pressure] which results in increased abundance of Superoxides], in Myocytes, Cardiac (PMID 35218467)
- Sirolimus inhibits the reaction [[PNPLA2 gene mutant form results in increased response to hydrostatic pressure] which results in increased MTOR protein], in Myocytes, Cardiac (PMID 35218467)
- Sirolimus inhibits the reaction [[PNPLA2 gene mutant form results in increased response to hydrostatic pressure] which results in increased ULK1 protein], in Myocytes, Cardiac (PMID 35218467)
- ATG7 protein affects the reaction [Sirolimus inhibits the reaction [[[manganese chloride results in increased abundance of Manganese] which affects superoxide anion generation] which results in increased abundance of Superoxides]], in Astrocytes, Cells, Cultured, Mitochondria (PMID 31690173)
- Sirolimus inhibits the reaction [[[manganese chloride results in increased abundance of Manganese] which affects superoxide anion generation] which results in increased abundance of Superoxides], in Astrocytes, Cells, Cultured, Mitochondria (PMID 31690173)
- Sirolimus inhibits the reaction [Dronabinol affects synaptic transmission, GABAergic], in Brain, Pyramidal Cells, GABAergic Neurons (PMID 32329240)
- Sirolimus inhibits the reaction [Dronabinol affects synaptic transmission, glutamatergic], in Brain, Pyramidal Cells, Neurons (PMID 32329240)
- Sirolimus inhibits the reaction [[Ethylene Chlorohydrin co-treated with Lipopolysaccharides] results in increased triglyceride biosynthetic process], in Liver (PMID 31499194)
- Sirolimus inhibits the reaction [Endrin affects triglyceride transport], in 3T3-L1 Cells (PMID 34801515)
- Sirolimus affects the reaction [triethylene glycol dimethacrylate affects ubiquinol-cytochrome-c reductase activity], in Odontoblasts, Cell Line, Mitochondria (PMID 33684387)
- Sirolimus inhibits the reaction [HRAS protein results in increased vacuole organization], in Keratinocytes, Cells, Cultured (PMID 24898257)
